Regulon: adeR regulon
Species: Bacillus subtilis subsp. subtilis str. 168
Database: Abasy Atlas
Regulator gene: BSU31920, transcriptional activator (AdeR-alanine)

Activated targets (1):
- ald (BSU31930), alanine dehydrogenase: weak evidence
